diphosphate:oxaloacetate carboxy-lyase (transphosphorylating;phosphoenolpyruvate-forming)
KEGG reaction R00346
Also called: pyrophosphate:oxaloacetate carboxy-lyase (transphosphorylating)

## Equation
Diphosphate + Oxaloacetate <=> Orthophosphate + Phosphoenolpyruvate + CO2

## Compounds
  Orthophosphate (C00009, H3PO4)
  CO2 (C00011, CO2)
  Diphosphate (C00013, H4P2O7)
  Oxaloacetate (C00036, C4H4O5)
  Phosphoenolpyruvate (C00074, C3H5O6P)

## Substrate-product pairs
  Oxaloacetate / Phosphoenolpyruvate (RC02741)

## Pathways
  Pyruvate metabolism (map00620)
  Metabolic pathways (map01100)

## Enzymes
  phosphoenolpyruvate carboxykinase (diphosphate) (EC 4.1.1.38)

## Orthologs
  phosphoenolpyruvate carboxykinase (diphosphate) (PEPCK, K20370)

## Cross-references
  RHEA: 22359
